Pathway figure: Physiology and Molecular Breeding in Sustaining Wheat Grain Setting and Quality under Spring Cold Stress
Paper: Physiology and Molecular Breeding in Sustaining Wheat Grain Setting and Quality under Spring Cold Stress. Hui Su, et al. Int J Mol Sci. 2022 Nov;23(22):14099. PMC9693015, F3

Caption: Overview of wheat responses to spring cold stress, which induces several protective measures to regulate grain setting and quality. Firstly, cold stress triggers multiple channel activation leading to the increased ABA, Ca2+ and ROS concentrations in the cytosol. The main components in the core ABA signaling transduction pathway include ABA receptor TaPYL5, TaPP2C, TaSnRKs, and the Ca2+signaling transduction pathway include TaCDPKs, TaCML, TaCaM, which have a positive regulation of cold stress. Secondly, component changes in the MAPK cascade pathway were influenced by the activation of the ABA, ROS and Ca2+pathway. Thirdly, cold stress response-induced signal transduction leads to the activation of multiple transcription factors, thereby regulating the metabolic hormone, protein, sucrose and antioxidant pathway. These alterations mitigate cell membrane damage and regulate intracellular osmotic balance, preventing the loss of grain yield and quality.
